Organism: Homo sapiens

Regulation collected from pathway and interaction resources:
1. E2F4 (Transcription factor E2F4) regulates transcription of [this gene product] [HTRIdb; PMID 17531812]
2. Binding partners, no direction known: SHCBP1 [HPRD, SPIKE; PMID 16189514]

Intercellular roles and location: intracellular

Target: ZUP1
Identifier: Q96AP4
Protein name: Zinc finger-containing ubiquitin peptidase 1